Level of organisation: Individual
Component: process Immunosuppression (IDO:0000610), action increased
Upstream events: Suppression, IL-2 and IL-4 production; Suppression of  T cell activation
Taxa (evidence): Homo sapiens (high), Mus musculus (high), Rattus norvegicus (high), cynomolgus monkey (high)
Life stages: All life stages (high)
Sex: Unspecific (high)

Name: Impairment, T-cell dependent antibody response
Key event 984, AOP-Wiki

Part of:
- Inhibition of Calcineurin Activity Leading to Impaired T-Cell Dependent Antibody Response (AOP 154, as adverse outcome)
- Impaired IL-1R1 signaling leading to Impaired T-Cell Dependent Antibody Response (AOP 277, as adverse outcome)

How it works:
Antibody production to T-cell–dependent antigens is established through the coordination of B cells, antigen-presenting cells as well as T-cell–derived cytokines, which stimulate B cells to proliferate and differentiate. T-cell–dependent antibody response (TDAR) might be altered if any of these cell populations is affected.
Interleukin (IL)-2 stimulates B cells to proliferate through surface IL-2 receptors. IL-4 stimulates B-cells to proliferate, to switch immunoglobulin classes, and to differentiate into plasma and memory cells. Suppressing the production of these B-cell–related cytokines appears to impaire TDAR, as seen in the result of FK506 treatment (Heidt et al, 2009).
IL-2 and IL-4 are produced and secreted by helper T cells and play important roles in the development of TDAR. IL-4 affects maturation and class switching of B cells as well as proliferation, both of which induces/enhances T cell dependent antibody production. IL-2 promotes differentiation of B cells through IL-2 stimulates differentiation of the activated T cell into T cell called Th2 cell. Therefore, suppressed production of IL-2 and IL-4 impairs TDAR (Alberts et al. 2008).
In male CD-1 mice, chronic psychosocial stress (types of social outcome occurred: residents becoming subordinates) decrease in anti- keyhole limpet hemocyanine (KLH) immunoglobulin (Ig)G. (Alessandro, B. et al. 2003).
In female B6C3F1 mice, 1,2:5,6-dibenzanthracene (DBA) exposure reduced total IgG antibody in spleen cell culture supernatants after in vitro stimulation with lipopolysaccharide (LPS) (Donna, C. et al. 2010).
Treatment with cyclosporin A (CsA) at 50 mg/kg BID via oral gavage in cynomolgus monkey resulted in reduction of serum sheep red blood cells (SRBC)-specific IgM and IgG (Kevin, G. et al. 2014).
After a 9-day culture of B cells and non-pre-activated T cell stimulation with FK506 or CsA, the levels of IgM and IgG in the culture supernatant were reduced at 0.3 and 1.0 ng/mL (0.37 and 1.24 nM) of FK506 or 50 and 100 ng/mL (41.6 and 83.2 nM) of CsA (Heidt et al, 2009).
After a 4-day culture of SKW6.4 cells (IL-6-dependent IgM-secreting human B-cell line) and anti-CD3/CD28 stimulated peripheral blood mononuclear cells (PBMC) culture supernatant with FK506 or CsA, the level of IgM in the culture supernatant was reduced at concentrations of 0.01 to 100 ng/mL (0.012 to 124 nM) of FK506 or 0.1 to 1000 ng/mL (0.083 to 83.2 nM) of CsA (Sakuma et al. 2001b).
Rats were treated with FK506 for over four weeks and immunized with KLH, after which serum concentration of anti-KLH IgM and IgG was reduced at the dose level of 3 mg/kg/day (Ulrich et al. 2004).
Mice were treated with FK506 or CsA for 4 days, and immunized with SRBC, after which antigen-specific plaque-forming splenocytes were reduced at dose levels of 3.2, 10, 32 and 100 mg/kg of FK506 or 32 and 100 mg/kg of CsA (Kino et al. 1987b).
As immunosuppression-derived adverse outcomes by calcineurin inhibition, FK506 and CsA increase the frequency and/or severity of infections and allergic reactions impaired TDAR deems to be one of the causative factors for these side effects . Some clinical trials of FK506 and CsA revealed these adverse effects as follows.
- In clinical trials of renal transplantation using FK506 or CsA, opportunistic infections such as candida, cytomegalovirus and herpes simplex virus were reported (Ekberg et al. 2007).
- In recipients of liver transplants treated with FK506 or CsA, opportunistic infections such as cytomegalovirus, hepatitis C virus, hepatitis B and herpes simplex virus were reported (Fung et al. 1991).
- Cardiac transplant patients treated with cyclosporin developed pulmonary infections within the first year after surgery (Luster, M.I. et al. 1993).
- In patients of X-linked autoimmune enteropathy treated with CsA or FK506, serum levels of IgE developed extremely high during the immunosuppressive therapy (Kawamura et al. 1997).
- Renal transplant recipients treated with belatacepy/mycophenolate (MMF)/predonisone or FK506/MMF/prednisone showed significantly lower the geometric mean hemagglutination inhibition titer against influenza vaccine, hemagglutination-specific IgG and isotype IgG1 antibodies, and IgG-antibody secreting cells response (Gangappa et al. 2019).

How it is measured or detected:
TDAR could be examined in vivo and in vitro.
In vivo studies of antigen-specific antibodies are usually performed by measuring serum antibody levels with Enzyme-Linked ImmunoSorbent Assay (ELISA) or with a plaque-forming cell (PFC) assay.
- Rats were repeatedly administered FK506 orally for 4 weeks and immunized with KLH, after which the serum was examined for T-cell–dependent, antigen-specific, IgM and IgG levels using a Sandwich ELISA kit (Ulrich et al. 2004).
- Mice were repeatedly administered calcineurin inhibitors (CNIs) including FK506 and CsA orally for 4 days and immunized with SRBC, after which spleen cells were examined using a PFC assay (Kino et al. 1987).
- Cynomolgus monkeys received 50 mg/kg CsA twice a day via oral gavage (10 h apart) for 23 days and were immunized with SRBC, after which the serum was examined for Anti-SRBC IgM and IgG levels using an ELISA specific for SRBC antigen (Kevin, G. et al. 2014).
- Mice were exposed a single pharyngeal aspiration of DBA, after which supernatants of splenocytes cultured for 24 h in the presence of LPS and assayed using a mouse IgM or IgG matched pairs antibody kit (Bethyl Laboratories, Montgomery, TX) (Donna, C. et al. 2010).
For in vitro studies, total IgM and IgG levels in culture supernatant are often measured after polyclonal T-cell activation rather than measuring antigen stimulation in immune cell cultures.
- T cells and B cells isolated from human peripheral blood mononuclear cells (PBMC) were co-cultured with a CNIs for nine days in the presence of polyclonal–T-cell stimulation, after which supernatants were tested for immunoglobulin IgM and IgG levels using a Sandwich ELISA kit. Treatment with FK506 or CsA reduced the levels of IgM and IgG at the concentrations of 0.3 and 1.0 ng/mL or 50 and 100 ng/mL (Heidt et al, 2009).
- SKW6.4 cells (IL-6-dependent IgM-secreting human B-cell line) were cultured with anti-CD3/CD28 antibody-stimulated PBMC culture supernatant. After culturing for four days, IgM produced in the culture supernatants was measured using an ELISA kit. FK506 or CsA reduced the levels of IgM at the concentrations of 0.01 to 100 ng/mL or 0.1 to 1000 ng/mL (Sakuma et al. 2001b).
- In order to examine class switching, T cells derived from human PBMCs were cultured with CNIs, and cytokine mRNA levels of Interferon-gamma, IL-2, IL-4, IL-5, IL-10, IL-13, and other B-cell–stimulatory cytokines produced in T cells were measured by quantitative PCR (Dumont et al. 1998).

Taxonomic applicability:
CNIs induced impairment of TDAR is demonstrated with rodent studies. That is, oral administration of FK506 or CsA to mice for 4 days impaired the response of PFC in splenocytes after intravenous immunization with sheep erythrocytes (Kino et al. 1987). Likewise, oral administration of FK506 to rats over a four-week period reduced production of both anti-KLH-IgG and IgM antibodies after subcutaneous immunization with KLH (Ulrich et al. 2004). Moreover, Treatment with CsA at 50 mg/kg BID via oral gavage in cynomolgus monkey resulted in reduction of serum SRBC-specific IgM and IgG (Kevin, G. et al. 2014). As for humans, in vitro experiments showed that treatment with FK506 or CsA of peripheral blood mononuclear cells from blood-bank donors suppressed the production of IgM and IgG antibodies specific to T-cell–dependent antigens. (Heidt et al, 2009) Also, in SKW6.4 cells (IL-6–dependent, IgM-secreting, human B-cell line) cultures, FK506 or CsA suppressed the production of IgM antibodies in the presence of T-cell activation. (Sakuma et al. 2001b) Considering that FKF506 and CsA reduce T cell-derived cytokines including IL-2 and IL-4, these findings strongly suggest that impairment of TDAR following reduced production of such cytokines occurs at least in common among humans monkey and rodents.

References:
- Alberts, B., Johnson, A., Lewis, L., Raff, M., Roberts, K. and Walter, P. (2008). Molecular Biology of the Cell. 5th ed., Garland Science, New York. 1539-1601
- Heidt, S., Roelen, D. L., Eijsink, C., Eikmans, M., van Kooten, C., Claas, F. H. and Mulder, A. (2010). Calcineurin inhibitors affect B cell antibody responses indirectly by interfering with T cell help. Clinical and experimental immunology. 159(2): 199-207.
- Sakuma, S., Kato, Y., Nishigaki, F., Magari, K., Miyata, S., Ohkubo, Y., and Goto, T. (2001b). Effects of FK506 and other immunosuppressive anti-rheumatic agents on T cell activation mediated IL-6 and IgM production in vitro. International Immunopharmacology 1(4): 749-57.
- Kino, T., Hatanaka, H., Hashimoto, M., Nishiyama, M., Goto, T., Okuhara, M., Kohsaka, M., Aoki, H. and Imanaka, H. (1987). FK-506, a novel immunosuppressant isolated from a Streptomyces. I. Fermentation, isolation, and physico-chemical and biological characteristics. Journal of antibiotics. 40(9): 1249-1255.
- Ulrich, P., Paul, G., Perentes, E., Mahl, A., and Roman D. (2004). Validation of immune function testing during a 4-week oral toxicity study with FK506. Toxicology Letters 149(1-3): 123-31.
- Dumont, F.J., Staruch, M.J., Fischer, P., DaSilva, C. and Camacho, R. (1998). Inhibition of T cell activation by pharmacologic disruption of the MEK1/ERK MAP kinase or calcineurin signaling pathways results in differential modulation of cytokine production. Journal of immunology 160 (6): 2579-89.
- Ekberg, H., Tedesco-Silva, H., Demirbas, A., Vítko, S., Nashan, B., Gürkan, A., Margreiter, R., Hugo, C., Grinyó, J.M., Frei, U., Vanrenterghem, Y., Daloze, P. and Halloran, P.F.; ELITE-Symphony Study. (2007). Reduced exposure to calcineurin inhibitors in renal transplantation. The New England journal of medicine 357 (25): 2562-75.
- Fung, J., Abu-Elmagd, K., Jain, A., Gordon, R., Tzakis, A., Todo, S., Takaya, S., Alessiani, M., Demetris, A., Bronster, O., Martin, M., Mieles, L., Selby, R., Reyes, J., Doyle, H., Stieber, A., Casavilla, A. and Starzl, T. (1991). A randomized trial of primary liver transplantation under immunosuppression with FK 506 vs cyclosporine. Transplantation proceedings 23 (6): 2977-83.
- Luster, M.I., and Rosenthal, G.J. (1993). Environmental Health Perspectives. 100: 219-36.
- Alessandro B, Paola S, Alberto E. Paneraic, Tiziana P,Paola Palanzaa and Stefano P(2003). Chronic psychosocial stress-induced down-regulation of immunity depends upon individual factors Journal of Neuroimmunology 141: 58–64
- Donna C. S, Matthew J. S and Kimber L. W Jr. (2010) Systemic immunosuppression following a single pharyngeal aspiration of 1,2:5,6-dibenzanthracene in female B6C3F1 mice, Journal of Immunotoxicology, 7:3, 219-231
- Kevin G, Hossein S, Raju S, Valerie A, Anna K, Ming Z, Fen-Fen L, Hung Q. N, Lei Z, John K. S, Min W and Helen J. M(2015) Inhibition of CRAC with a human anti-ORAI1 monoclonal antibody inhibits T-cell-derived cytokine production but fails to inhibit a T-cell-dependent antibody response in the cynomolgus monkey, Journal of Immunotoxicology, 12:2, 164-173,
- Gangappa S, Wrammert J, Wang D, Li ZN, Liepkalns JS, Cao W, Chen J, Levine MZ, Stevens J, Sambhara S, Begley B, Mehta A, Pearson TC, Ahmed R, Larsen CP. (2019) Kinetics of antibody response to influenza vaccination in renal transplant recipients. Transpl Immunol. 53:51-60.
- Kawamura N, Furuta H, Tame A, Kobayashi I, Ariga T, Okano M, Sakiyama Y. (1997) Extremely high serum level of IgE during immunosuppressive therapy: paradoxical effect of cyclosporine A and tacrolimus. Int Arch Allergy Immunol. 112(4):422-4.